Organisms with evidence: Arabidopsis thaliana
Source: MetaCyc

Reaction steps:
1. H+ + UDP-α-D-glucuronate => UDP-D-apiose + CO2 (EC 4.1.1.-)
   enzyme: UDP-D-apiose synthase [Arabidopsis thaliana], encoded by AXS1 (At2g27860); cofactors: NAD+; inhibited by Mg2+, UDP, K+, NADH (allosteric), ammonium, UDP-α-D-xylose, UDP-α-D-galacturonate
   enzyme: UDP-D-apiose synthase, gene not recorded (protein UDP-D-glucuronate decarboxylase subunit); cofactors: NAD+; inhibited by UDP-α-D-xylose, 2-mercaptoethanol, NADH, UDP-α-D-glucose, UTP, UDP

Genes (1): AXS1

This is the pathway UDP-D-apiose biosynthesis (from UDP-D-glucuronate)

Identifier: PWY-5113
Pathway class: UDP-sugar Biosynthesis
Part of: UDP-sugars interconversion
Linked pathways: UDP-α-D-glucuronate -> UDP-alpha-D-xylose biosynthesis
Expected taxonomic range: Embryophyta
